Regulon: GadE-RcsB regulon
Species: Escherichia coli str. K-12 substr. MG1655
Database: Abasy Atlas

Activated targets (9):
- yhiM (b3491), inner membrane protein with a role in acid resistance: strong evidence
- slp (b3506), starvation lipoprotein: strong evidence
- cadB (b4132), cadaverine:H+ symporter/lysine:cadaverine antiporter: strong evidence
- gadA (b3517), glutamate decarboxylase A subunit: strong evidence
- cadA (b4131), CadA: strong evidence
- aslB (b3800), predicted anaerobic sulfatase maturation enzyme: strong evidence
- adiC (b4115), AdiC: strong evidence
- gadX (b3516), GadX DNA-binding transcriptional dual regulator: strong evidence
- dctR (b3507), predicted DNA-binding transcriptional regulator: strong evidence
